Domain structure and biosynthesis of MUC2
Mucin 2 and unfolded protein response reshape the mucus barrier in inflammatory bowel disease (Review). Zhiwei Yuan, et al. Mol Med Rep. 2026 Jan;33(1). PMC12587108, F1

Domain structure and biosynthesis of MUC2. (A) Diagrammatic representation of MUC2. (B) Assembly of the MUC2 mucin into dimeric forms in the ER, and the formation of trimeric forms in the Golgi network. (C) Common mucin-type O-glycosylation Core 1–4 biosynthetic pathways. Each oligosaccharide can be extended by various glycosyltransferases and sulfotransferases to generate various O-glycan structures. MUC2, mucin 2; ER, endoplasmic reticulum; VWD, von Willebrand D domains; CK, cystine-knot; GalNAc, N-acetylgalactosamine

Possible Homo sapiens genes, matched automatically to the figure's text: PTS, VWC2, C3, C1GALT1, MUC2, GAL
